Vitamin D
Homo sapiens, Comparative Toxicogenomics Database, MeSH D014807

Vitamin D affects the expression of mRNA:
- ADGRG1, ANKRD22, ANXA2, CD300A, CSTF2T, F13A1, GAS7, KIT, LRRC25, LY75, MCEMP1, ME1, MS4A6A, PIP5K1B, PLD4, PPARG, RGS1, SLC26A11, SLC2A14, SULF2, TNFSF10, UBE2E1 (PMID 20368581)

Vitamin D results in increased expression of mRNA:
- FOS, ITGAM, ITGB2, JUN (PMID 20368581)
- BGLAP, CYP24A1, TNFSF11 (PMID 20055894)
- AKR1C1, VDR (PMID 30698894)
- BAX, TP53 (PMID 36442531)
- SFTPB (PMID 21398497)

Vitamin D results in decreased expression of protein:
- KEAP1, SQSTM1 (PMID 30698894)
- TLR2, TLR4 (PMID 23281135)
- PTH (PMID 16608887)

Vitamin D results in increased expression of protein:
- AKR1C1, NFE2L2, VDR (PMID 30698894)
- AQP9 (PMID 15336539)

Vitamin D results in decreased expression of mRNA:
- TLR2, TLR4 (PMID 23281135)
- BCL2 (PMID 36442531)

Vitamin D binds to protein:
- ALB, GC (PMID 25590278)

Vitamin D analog results in increased expression of mRNA:
- CYP24A1 (PMID 21917910)
- CYP3A4 (PMID 17965521)

Vitamin D analog results in increased activity of protein:
- NR1I2 (PMID 15885729)
- VDR (PMID 16280049)

Vitamin D affects the expression of protein:
- BECN1 (PMID 30698894)

Interactions in context:
- Lithocholic Acid inhibits the reaction [Vitamin D results in increased expression of BGLAP mRNA] (PMID 20055894)
- Vitamin D promotes the reaction [Iron deficiency results in increased expression of CD14 protein] (PMID 20368581)
- [Vitamin D co-treated with bisphenol A co-treated with 1-Methyl-3-isobutylxanthine co-treated with Dexamethasone co-treated with INS protein] affects the expression of CEBPA mRNA (PMID 33836827)
- [Vitamin D co-treated with bisphenol A co-treated with 1-Methyl-3-isobutylxanthine co-treated with Dexamethasone co-treated with INS protein] results in increased expression of CEBPB mRNA (PMID 33836827)
- Vitamin D inhibits the reaction [TGFB1 protein results in increased expression of COL1A1 mRNA] (PMID 33309619)
- Vitamin D inhibits the reaction [Dust results in increased secretion of CXCL8 protein] (PMID 23281135)
- Lithocholic Acid inhibits the reaction [Vitamin D results in increased expression of CYP24A1 mRNA] (PMID 20055894)
- Vitamin D analog inhibits the reaction [NCOR2 protein binds to CYP24A1 promoter] (PMID 21917910)
- Vitamin D analog inhibits the reaction [VDR protein binds to CYP24A1 promoter] (PMID 21917910)
- Vitamin D analog promotes the reaction [NCOR2 protein binds to CYP24A1 promoter] (PMID 21917910)
- Vitamin D analog promotes the reaction [[NCOR2 protein binds to VDR protein] which binds to CYP24A1 promoter] (PMID 21917910)
- Vitamin D analog promotes the reaction [RXRA protein binds to CYP24A1 promoter] (PMID 21917910)
- [Vitamin D co-treated with bisphenol A co-treated with 1-Methyl-3-isobutylxanthine co-treated with Dexamethasone co-treated with INS protein] results in increased expression of ESR2 protein (PMID 33836827)
- [Vitamin D co-treated with bisphenol A co-treated with 1-Methyl-3-isobutylxanthine co-treated with Dexamethasone co-treated with INS protein] results in increased expression of FABP4 protein (PMID 33836827)
- [Vitamin D co-treated with bisphenol A co-treated with 1-Methyl-3-isobutylxanthine co-treated with Dexamethasone co-treated with INS protein] affects the expression of FASN mRNA (PMID 33836827)
- FGF23 protein affects the metabolism of Vitamin D (PMID 15284207, 15838626, 15961556)
- FGF23 protein results in increased metabolism of Vitamin D (PMID 15956805)
- KL protein affects the reaction [FGF23 protein affects the abundance of Vitamin D] (PMID 17710231)
- GC protein polymorphism binds to Vitamin D metabolite (PMID 8370586)
- HRC protein inhibits the reaction [Vitamin D inhibits the reaction [TGFB1 protein results in increased expression of SMAD3 protein]] (PMID 33309619)
- HRC protein inhibits the reaction [Vitamin D inhibits the reaction [TGFB1 protein results in increased expression of TGFB1 protein]] (PMID 33309619)
- HRC protein inhibits the reaction [Vitamin D inhibits the reaction [TGFB1 protein results in increased phosphorylation of SMAD3 protein]] (PMID 33309619)
- Vitamin D inhibits the reaction [TGFB1 protein results in increased expression of HRC mRNA] (PMID 33309619)
- Vitamin D inhibits the reaction [TGFB1 protein results in increased expression of HRC protein] (PMID 33309619)
- [Vitamin D co-treated with bisphenol A co-treated with 1-Methyl-3-isobutylxanthine co-treated with Dexamethasone co-treated with INS protein] affects the expression of LPL mRNA (PMID 33836827)
- [Vitamin D co-treated with bisphenol A co-treated with 1-Methyl-3-isobutylxanthine co-treated with Dexamethasone co-treated with INS protein] affects the expression of PPARG mRNA (PMID 33836827)
- [Vitamin D co-treated with bisphenol A co-treated with 1-Methyl-3-isobutylxanthine co-treated with Dexamethasone co-treated with INS protein] affects the expression of SREBF1 mRNA (PMID 33836827)
- [Vitamin D co-treated with bisphenol A co-treated with 1-Methyl-3-isobutylxanthine co-treated with Dexamethasone co-treated with INS protein] results in decreased expression of INSIG2 mRNA (PMID 33836827)
- [Vitamin D co-treated with bisphenol A co-treated with 1-Methyl-3-isobutylxanthine co-treated with Dexamethasone co-treated with INS protein] results in increased expression of SLC2A4 protein (PMID 33836827)
- [Vitamin D co-treated with bisphenol A co-treated with 1-Methyl-3-isobutylxanthine co-treated with Dexamethasone co-treated with INS protein] results in increased expression of VDR protein (PMID 33836827)
- Vitamin D promotes the reaction [Alitretinoin results in increased expression of ITGAM protein] (PMID 15964820)
- Vitamin D promotes the reaction [Iron deficiency results in increased expression of ITGAM protein] (PMID 20368581)
- Vitamin D promotes the reaction [Alitretinoin results in increased expression of ITGAX protein] (PMID 15964820)
- Vitamin D analog promotes the reaction [VDR protein binds to NCOA1 protein] (PMID 21917910)
- Vitamin D analog inhibits the reaction [VDR protein binds to NCOR2 protein] (PMID 21917910)
- bafilomycin A1 promotes the reaction [[Particulate Matter co-treated with Vitamin D] results in increased expression of NFE2L2 protein] (PMID 30698894)
- bafilomycin A1 promotes the reaction [[Silicon Dioxide co-treated with Vitamin D] results in increased expression of NFE2L2 protein] (PMID 30698894)
- [Particulate Matter co-treated with Vitamin D] results in increased expression of NFE2L2 protein (PMID 30698894)
- [Silicon Dioxide co-treated with Vitamin D] results in increased expression of NFE2L2 protein (PMID 30698894)
- [Cinacalcet co-treated with Vitamin D] results in decreased expression of PTH protein (PMID 22118402)
- Vitamin D analog promotes the reaction [VDR protein binds to RXRA protein] (PMID 21917910)
- Vitamin D inhibits the reaction [TGFB1 protein results in increased expression of and results in increased phosphorylation of SMAD3 protein] (PMID 33309619)
- [Silicon Dioxide co-treated with Vitamin D co-treated with bafilomycin A1] results in increased expression of SQSTM1 protein (PMID 30698894)
- [Vitamin D co-treated with bafilomycin A1] results in increased expression of SQSTM1 protein (PMID 30698894)
- [TGFB1 protein co-treated with Vitamin D] results in increased expression of VDR mRNA (PMID 33309619)
- Vitamin D inhibits the reaction [TGFB1 protein results in increased expression of TGFB1 protein] (PMID 33309619)
- Vitamin D promotes the reaction [Alitretinoin results in increased expression of TGM2 mRNA] (PMID 15964820)
- Lithocholic Acid inhibits the reaction [Vitamin D results in increased expression of TNFSF11 mRNA] (PMID 20055894)
- [bafilomycin A1 co-treated with Vitamin D] results in increased expression of VDR protein (PMID 30698894)
- Ketoconazole inhibits the reaction [Vitamin D analog results in increased activity of VDR protein] (PMID 16280049)
- [Silicon Dioxide co-treated with Vitamin D co-treated with bafilomycin A1] results in increased expression of VDR protein (PMID 30698894)
- [Silicon Dioxide co-treated with Vitamin D] results in increased expression of VDR protein (PMID 30698894)
- Vitamin D binds to and affects the activity of VDR protein (PMID 21917910)

Effects on cell and tissue processes:
- Vitamin D deficiency results in increased aggressive behavior (PMID 25311777)
- Vitamin D results in increased autophagosome assembly, in THP-1 Cells (PMID 30698894)
- [Cinacalcet co-treated with Vitamin D] results in increased calcium ion homeostasis, in Serum (PMID 22118402)
- Vitamin D results in increased calcium ion homeostasis, in Urine (PMID 21556746)
- [Vitamin D results in increased calcium ion homeostasis] which results in increased abundance of Calcium, in Urine (PMID 21556746)
- HRC protein inhibits the reaction [Vitamin D inhibits the reaction [TGFB1 protein results in increased cellular metabolic process]], in Hepatic Stellate Cells, Cell Line (PMID 33309619)
- Vitamin D inhibits the reaction [Silicon Dioxide results in decreased cellular metabolic process], in THP-1 Cells (PMID 30698894)
- Vitamin D inhibits the reaction [TGFB1 protein results in increased cellular metabolic process], in Hepatic Stellate Cells, Cell Line (PMID 33309619)
- Vitamin D results in decreased cellular metabolic process, in THP-1 Cells (PMID 30698894)
- Vitamin D deficiency results in increased cellular senescence, in Leukocytes (PMID 25311777)
- Vitamin D affects cholesterol metabolic process, in Serum (PMID 22421054)
- [Vitamin D deficiency results in decreased abundance of 25-hydroxyvitamin D] which results in decreased cognition, in Brain (PMID 24612563)
- Vitamin D deficiency results in decreased cognition (PMID 24995480)
- HRC protein promotes the reaction [Vitamin D inhibits the reaction [[TGFB1 protein affects mitotic cell cycle process] which results in increased mitotic S phase]], in Hepatic Stellate Cells, Cell Line (PMID 33309619)
- Vitamin D inhibits the reaction [[TGFB1 protein affects mitotic cell cycle process] which results in increased mitotic S phase], in Hepatic Stellate Cells, Cell Line (PMID 33309619)
- Vitamin D results in increased negative regulation of heart rate, in Cardiovascular System (PMID 25431880)
- NFE2L2 protein affects the reaction [Vitamin D inhibits the reaction [Silicon Dioxide results in increased reactive oxygen species biosynthetic process]], in THP-1 Cells (PMID 30698894)
- Vitamin D inhibits the reaction [Silicon Dioxide results in increased reactive oxygen species biosynthetic process], in THP-1 Cells (PMID 30698894)
- [Cinacalcet co-treated with Vitamin D] affects regulation of phosphorus metabolic process, in Serum (PMID 22118402)
- [[Cinacalcet co-treated with Vitamin D] affects regulation of phosphorus metabolic process] which results in decreased abundance of Phosphorus, in Serum (PMID 22118402)
- Vitamin D deficiency affects regulation of telomere maintenance via telomere lengthening, in Leukocytes (PMID 25311777)
- Vitamin D results in decreased response to psychosocial stress (PMID 25431880)
- [Vitamin D deficiency results in decreased abundance of 25-hydroxyvitamin D] which results in decreased sleep, in Wrist (PMID 25581929)
- Vitamin D deficiency affects social behavior (PMID 25311777)
- [Anticonvulsants affects xenobiotic metabolic process] which affects the metabolism of Vitamin D (PMID 25745819)
